MNXR103461: RE0576

Reaction: tetracosanoyl-CoA (MNXM1104012) + NADP(+) (MNXM5) = (2E)-tetracosenoyl-CoA (MNXM165192) + H(+) (MNXM1) + NADPH (MNXM738702)
Mass and charge balanced.
EC numbers: 1.3.1.-; 1.3.1.93 (very-long-chain enoyl-CoA reductase)

The same reaction in each source database:
- BiGG RE0576C (RE0576): Nicotinamide adenine dinucleotide phosphate + Lignocericyl coenzyme A = H+ + Nicotinamide adenine dinucleotide phosphate - reduced + Trans-tetracos-2-enoyl-CoA
- BiGG RE0576C_1 (RE0576C): Nicotinamide adenine dinucleotide phosphate + Tetracosanoyl CoA   n C240CoA  C45H78N7O17P3S = H+ + Nicotinamide adenine dinucleotide phosphate - reduced + Trans-tetracos-2-enoyl-CoA
- MetaCyc RXN-13308: lignoceroyl-CoA + NADP+ <= trans-lignocer-2-enoyl-CoA + NADPH + H+
- Rhea 39203: (2E)-tetracosenoyl-CoA + NADPH + H(+) = tetracosanoyl-CoA + NADP(+)
- ModelSEED rxn19045 (trans-lignocero-2-enoyl-CoA reductase; RXN-13308.c): NADP + Lignoceroyl-CoA = NADPH + H+ + (2E)-lignocerenoyl-CoA
- ModelSEED rxn23569 (trans-lignocero-2-enoyl-CoA reductase; RXN-13308.r): NADP + Lignoceroyl-CoA = NADPH + H+ + (2E)-lignocerenoyl-CoA
- VMH RE0576C: h + Nicotinamide adenine dinucleotide phosphate - reduced + trans-tetracos-2-enoyl-CoA => Nicotinamide adenine dinucleotide phosphate + tetracosanoyl-CoA  (n-C24:0CoA)
